Relations of Homo sapiens PATE2 in Comparative Toxicogenomics Database, through Pathway Commons

PATE2 is affected by Arsenic [PMID 25304211]; benzo[a]pyrene [PMID 27901495]; bisphenol A [PMID 31601247]; crocidolite asbestos [PMID 29523930]; silicon dioxide [PMID 34973136].